ITPKC, inositol-trisphosphate 3-kinase C (Homo sapiens)
=======================================================

Lipid-related gene in the LIPID MAPS Proteome Database (LMP001608). Gene ID 80271. UniProt Q96DU7.

Synonyms: IP3-3KC; IP3KC
Alternate names: inositol-trisphosphate 3-kinase C; IP3K C; IP3 3-kinase C; InsP 3 kinase C; insP 3-kinase C; inositol 1,4,5-trisphosphate 3-kinase C
Map Location: 19q13.1
EC Number: 2.7.1.127
Summary: This gene encodes a member of the inositol 1,4,5-trisphosphate [Ins(1,4,5)P(3)] 3-kinase family of enzymes that catalyze the phosphorylation of inositol 1,4,5-trisphosphate to 1,3,4,5-tetrakisphosphate. The encoded protein is localized to the nucleus and cytoplasm and has both nuclear import and nuclear export activity. Single nucleotide polymorphisms in this gene are associated with Kawasaki disease.[provided by RefSeq, Sep 2009]
Catalytic Activity: ATP + 1D-myo-inositol 1,4,5-trisphosphate = ADP + 1D-myo-inositol 1,3,4,5-tetrakisphosphate.
Disease: Kawasaki disease (KWD) [MIM
Enzyme Regulation: Activated by calcium/calmodulin. Inhibited by high concentrations of the substrate Ins(1,2,4)P3, and allosterically activated by the product Ins(1,3,4,5)P4.
Function: Can phosphorylate inositol 2,4,5-triphosphate to inositol 2,4,5,6-tetraphosphate.
Similarity: Belongs to the inositol phosphokinase (IPK) family.
Subcellular Location: Nucleus . Cytoplasm . Note=Shuttles actively between nucleus and cytoplasm with both nuclear import and nuclear export activity.
Tissue Specificity: Highly expressed in pancreas, skeletal muscle, liver, placenta and weakly in kidney and brain.
KEGG pathways: Calcium signaling pathway
BioCyc pathways: 1D-myo-inositol hexakisphosphate biosynthesis II (mammalian)
Reactome pathways: Synthesis of IP3 and IP4 in the cytosol
GO function: ATP binding (IEA); inositol-1,4,5-trisphosphate 3-kinase activity (IEA)
GO process: inositol phosphate metabolic process (TAS); small molecule metabolic process (TAS)
GO component: cytosol (TAS); nucleus (IEA)
Domains: Inositol polyphosphate kinase